# Flunixin meglumine (USP)
KEGG drug D04216
Also called: Banamine [vetarynary] (TN)

## Properties
* Formula: C14H11F3N2O2. C7H17NO5
* Exact mass: 491.1879
* Mol weight: 491.46

## Efficacy
* Analgesic, Anti-inflammatory

## Comment
* Anilinonicotinic acid derivative
* veterinary medicine
* Chemical structure group: DG01533

## Cross-references
* CAS: 42461-84-7
* PubChem: 47206162
* ChEBI: 76144
* LigandBox: D04216
* NIKKAJI: J311.916E
